Reaction: NADH + (R)-(+)-citronellal = (1R,5S)-carveol + NAD(+)
Not balanced or not checked.
Compounds:
- NADH (MNXM10; chebi:57945), C21H27N7O14P2, charge -2, SMILES NC(=O)C1=CN([C@@H]2O[C@H](COP(=O)([O-])OP(=O)([O-])OC[C@H]3O[C@@H](N4C=NC5=C4N=CN=C5N)[C@H](O)[C@@H]3O)[C@@H](O)[C@H]2O)C=CC1
- (R)-(+)-citronellal (MNXM5387; chebi:299), C10H18O, charge 0, SMILES CC(C)=CCC[C@@H](C)CC=O
- (1R,5S)-carveol (MNXM1371223; chebi:15388), C10H16O, charge 0, SMILES C=C(C)[C@H]1CC=C(C)[C@H](O)C1
- NAD(+) (MNXM8; chebi:57540), C21H26N7O14P2, charge -1, SMILES NC(=O)C1=CC=C[N+]([C@@H]2O[C@H](COP(=O)([O-])OP(=O)([O-])OC[C@H]3O[C@@H](N4C=NC5=C4N=CN=C5N)[C@H](O)[C@@H]3O)[C@@H](O)[C@H]2O)=C1

The same reaction in each source database:
- ModelSEED: NAD + 3 H+ + (+)-trans-Carveol = NADH + (R)-(+)-Citronellal

Names: alcohol dehydrogenase [NAD(P)+]; ALCOHOL-DEHYDROGENASE-NADP+-RXN.c.metaexp.CPD-12885_CPD-260_NAD_NADH; alcohol dehydrogenase [NAD(P)]; alcohol:NAD(P)+ oxidoreductase; aldehyde reductase (NADPH/NADH); retinal reductase; alcohol dehydrogenase [NAD(P)(+)]
EC numbers: 1.1.1.71 (alcohol dehydrogenase [NAD(P)(+)])
Source identifiers: ModelSEED rxn35946
MetaNetX MNXR181281
